Slc17a5 (MGI:MGI:1924105)
Organism: Mus musculus
Type: Gene Ontology causal activity model

Annotated activities:
- Slc17a5 acts causally upstream of or within sialic acid transport [GO_REF:0000008]
- Slc17a5 acts causally upstream of or within response to bacterium [PMID 23012479]
- Slc17a5 has sialic acid transmembrane transporter activity [GO_REF:0000008]
Other statements:
- Slc17a5 (located in cytoplasmic vesicle (part of neuron)) [PMID 15006695]
- Slc17a5 (located in lysosomal membrane) [GO_REF:0000008]
- Slc17a5 (located in plasma membrane (part of neuron)) [PMID 15006695]